Mitogen-activated protein kinase kinase kinase kinase 1 (gene MAP4K1, UniProt Q92918, HMDBP01184, locus 19q13.1-q13.4); also called Hematopoietic progenitor kinase, MAPK/ERK kinase kinase kinase 1, MEK kinase kinase 1, MEKKK 1

Organism: Homo sapiens
EC: 2.7.11.1
General function: Involved in small GTPase regulator activity
Specific function: May play a role in the response to environmental stress. Appears to act upstream of the JUN N-terminal pathway. May play a role in hematopoietic lineage decisions and growth regulation
Domains: Pkinase (PF00069), CNH (PF00780)

Associated metabolites
Magnesium

Gene Ontology
Function: small gtpase regulator activity; enzyme regulator activity; protein kinase activity; protein serine/threonine kinase activity; nucleoside-triphosphatase regulator activity; gtpase regulator activity; catalytic activity; binding; transferase activity; transferase activity, transferring phosphorus-containing groups; kinase activity; nucleoside binding; purine nucleoside binding; adenyl nucleotide binding; adenyl ribonucleotide binding; atp binding
Process: protein amino acid phosphorylation; phosphorylation; phosphate metabolic process; phosphorus metabolic process; cellular metabolic process; metabolic process

References
PMID 19690332, PMID 19369195, PMID 15302935, PMID 17344846, PMID 17192257, PMID 8824585